Malonyl-CoA biosynthesis in Laribacter hongkongensis (strain HLHK9)

Class: Lipid metabolism

Sub-pathway: malonyl-CoA from acetyl-CoA
Step 1 of 1: Acetyl-coenzyme A carboxylase carboxyl transferase subunit alpha, gene accA (LHK_00855), UniProt C1D531, EC 2.1.3.15
  N(6)-carboxybiotinyl-L-lysyl-[protein] + acetyl-CoA = N(6)-biotinyl-L-lysyl-[protein] + malonyl-CoA [RHEA:54728]
  Location: Cytoplasm
  Evidence for the pathway: by sequence model
